MNXR178884: TRANS-RXNAVI-26524.ce.brachyexp.CPD-8255_CPD-8255

Reaction: PMF (MNXM01) [side 1] + fagopyritol B3 (MNXM1368701) [side 1] = PMF (MNXM01) [side 2] + fagopyritol B3 (MNXM1368701) [side 2]
Mass and charge balanced. Transport between compartments.
Compounds:
- PMF (MNXM01; mnx:PMF), H, charge 1, SMILES [H+]
- fagopyritol B3 (MNXM1368701; seedM:cpd25113), C24H42O21, charge 0, SMILES OC[C@H]1O[C@H](OC[C@H]2O[C@H](OC[C@H]3O[C@H](O[C@@H]4[C@H](O)[C@H](O)[C@@H](O)[C@@H](O)[C@@H]4O)[C@H](O)[C@@H](O)[C@H]3O)[C@H](O)[C@@H](O)[C@H]2O)[C@H](O)[C@@H](O)[C@H]1O

The same reaction in each source database:
- ModelSEED rxn29598 (TRANS-RXNAVI-26524.ce.brachyexp.CPD-8255_CPD-8255): H+ [outside] + fagopyritol B3 [outside] = H+ [inside] + fagopyritol B3 [inside]
